Organism: Mus musculus

Ligands in cell-cell communication lists:
1. Grp (Gastrin-releasing peptide): listed by Baccin 2020, CellChatDB v2, CellTalkDB, ConnectomeDB2025, LIANA mouse consensus, NeuronChatDB, NicheNet v1, OmniPath ligrecextra, Skelly 2018; GPR signalling; secreted signaling; KEGG: mmu04080; Neuropeptide; inferred from the human pair; stimulation; secreted ligand; curators' verdict: not expressed; PMID 20641919, 19463875, 7838118, 10454496, 1720612, 17251915, 21729729, 36724251
2. Nmb (Neuromedin-B): listed by Baccin 2020, Cain 2020, ConnectomeDB2025, LIANA mouse consensus, NicheNet v1, Skelly 2018; inferred from the human pair; secreted ligand; curators' verdict: not expressed; PMID 1720612, 10454496, 7838118, 21729729, 19463875
3. 5530400C23Rik: listed by Cain 2020, Yuzwa 2016
4. Tac1 (Protachykinin-1): listed by CellTalkDB, NicheNet v1; predicted; PMID 30554781
5. Agt (Angiotensinogen): listed by NicheNet v1; predicted
6. Anxa1 (Annexin A1): listed by NicheNet v1; predicted
7. App (Amyloid-beta precursor protein): listed by NicheNet v1; predicted
8. Avp (Vasopressin-neurophysin 2-copeptin): listed by NicheNet v1; predicted
9. Cck (Cholecystokinin): listed by NicheNet v1; predicted
10. D3Z621: listed by OmniPath ligrecextra; stimulation; PMID 10454496, 21729729, 19463875, 7838118, 1720612, 1655761
11. Edn1 (Endothelin-1): listed by NicheNet v1; predicted
12. Edn2 (Endothelin-2): listed by NicheNet v1; predicted
13. Edn3 (Endothelin-3): listed by NicheNet v1; predicted
14. F2 (Prothrombin): listed by NicheNet v1; predicted
15. Gast (Gastrin): listed by NicheNet v1; predicted
16. Gcg (Pro-glucagon): listed by NicheNet v1; predicted
17. Ghrl (Appetite-regulating hormone): listed by NicheNet v1; predicted
18. Gnrh1 (Progonadoliberin-1): listed by NicheNet v1; predicted
19. Hcrt (Hypocretin neuropeptide precursor): listed by NicheNet v1; predicted
20. Kiss1 (Metastasis-suppressor KiSS-1): listed by NicheNet v1; predicted
21. Kng1 (Kininogen-1): listed by NicheNet v1; predicted
22. Nms (Neuromedin-S): listed by NicheNet v1; predicted
23. Nmu (Neuromedin-U): listed by NicheNet v1; predicted
24. Npff (Pro-FMRFamide-related neuropeptide FF): listed by NicheNet v1; predicted
25. Nps (Neuropeptide S): listed by NicheNet v1; predicted
26. Nts (Neurotensin/neuromedin N): listed by NicheNet v1; predicted
27. Oxt (Oxytocin-neurophysin 1): listed by NicheNet v1; predicted
28. Pmch (Pro-MCH): listed by NicheNet v1; predicted
29. Prok1 (Prokineticin-1): listed by NicheNet v1; predicted
30. Prok2 (Prokineticin-2): listed by NicheNet v1; predicted
31. Qrfp (Orexigenic neuropeptide QRFP): listed by NicheNet v1; predicted
32. Saa1 (Serum amyloid A-1 protein): listed by NicheNet v1; predicted
33. Tac2: listed by NicheNet v1; predicted
34. Trh (Pro-thyrotropin-releasing hormone): listed by NicheNet v1; predicted
35. Uts2 (Urotensin-2): listed by NicheNet v1; predicted
36. Uts2b (Urotensin-2B): listed by NicheNet v1; predicted
37. Xcl1 (Lymphotactin): listed by NicheNet v1; predicted

Receptor: Grpr
Protein name: Gastrin-releasing peptide receptor